Organism: Streptococcus pyogenes serotype M4 (strain MGAS10750)

Member: Lipoprotein signal peptidase, gene lspA (MGAS10750_Spy0726), UniProt Q1J798, EC 3.4.23.36
  Release of signal peptides from bacterial membrane prolipoproteins. Hydrolyzes -Xaa-Yaa-Zaa-|-(S,diacylglyceryl)Cys-, in which Xaa is hydrophobic (preferably Leu), and Yaa (Ala or Ser) and Zaa (Gly or Ala) have small, neutral side chains.
  Location: Cell membrane; Multi-pass membrane protein
  Function: This protein specifically catalyzes the removal of signal peptides from prolipoproteins.
  Evidence for the pathway: by sequence model

Pathway: lipoprotein biosynthesis (signal peptide cleavage) (protein modification) in Streptococcus pyogenes serotype M4 (strain MGAS10750).
